SBML model, repository sybila/biodivine-boolean-models: Guard Cell Abscisic Acid Signaling (part 2 of 2)

Publication: PMID 16968132

Plants both lose water and take in carbon dioxide through microscopic stomatal pores, each of which is regulated by a surrounding pair of guard cells. During drought, the plant hormone abscisic acid (ABA) inhibits stomatal opening and promotes stomatal closure, thereby promoting water conservation. Dozens of cellular components have been identified to function in ABA regulation of guard cell volume and thus of stomatal aperture, but a dynamic description is still not available for this complex process. Here we synthesize experimental results into a consistent guard cell signal transduction network for ABA-induced stomatal closure, and develop a dynamic model of this process. Our model captures the regulation of more than 40 identified network components, and accords well with previous experimental results at both the pathway and whole-cell physiological level. By simulating gene disruptions and pharmacological interventions we find that the network is robust against a significant fraction of possible perturbations. Our analysis reveals the novel predictions that the disruption of membrane depolarizability, anion efflux, actin cytoskeleton reorganization, cytosolic pH increase, the phosphatidic acid pathway, or K(+) efflux through slowly activating K(+) channels at the plasma membrane lead to the strongest reduction in ABA responsiveness. Initial experimental analysis assessing ABA-induced stomatal closure in the presence of cytosolic pH clamp imposed by the weak acid butyrate is consistent with model prediction. Simulations of stomatal response as derived from our model provide an efficient tool for the identification of candidate manipulations that have the best chance of conferring increased drought stress tolerance and for the prioritization of future wet bench analyses. Our method can be readily applied to other biological signaling networks to identify key regulatory components in systems where quantitative information is limited.

- ROP10: symbol S_33; in cytosol; initial 0; levels 0-1. Rac-like GTP-binding protein ARAC8 [Arabidopsis thaliana(thale cress)] UniProt ID: Q9SU67
- cADPR: symbol S_34; in cytosol; initial 0; levels 0-1. Cyclic ADP-ribose PubChem ID: 123847
- NOS: symbol S_35; in cytosol; initial 0; levels 0-1
- ROP2: symbol S_36; in cytosol; initial 0; levels 0-1. Rac-like GTP-binding protein ARAC4 [Arabidopsis thaliana (thale cress)]
- KAP: symbol S_37; in cytosol; initial 0; levels 0-1. K+ efflux through rapidly activating K+ channels (AP channels) at the plasma membrane. The K+ AP current is a transient K
- CIS: symbol S_38; in cytosol; initial 0; levels 0-1. Ca2+ influx to the cytosol from intracellular stores [1].
- AGB1: symbol S_39; in cytosol; initial 0; levels 0-1. Heterotrimeric G protein b component Also known as: Guanine nucleotide-binding protein subunit beta UniProt ID: P49177
- Atrboh: symbol S_42; in cytosol; initial 0; levels 0-1. NADPH oxidase respiratory burst oxidase UniProt ID: O48538
- PLC: symbol S_43; in cytosol; initial 0; levels 0-1. Phosphoinositide phospholipase C 1 [Arabidopsis thaliana (thale cress)] Uniprot ID: Q39032
- S1P: symbol S_44; in cytosol; initial 0; levels 0-1. Sphingosine-1-phosphate PubChem ID: 5283560

Logical rules
- CaIM: level 1 if S_15 = 1 and not (S_17 = 1) or S_41 = 1 and not (S_30 = 1) and not (S_17 = 1) or S_30 = 1 and not (S_41 = 1) and not (S_17 = 1) or not (S_41 = 1 or S_30 = 1 or S_17 = 1 or S_15 = 1); otherwise 0
   inputs: ERA1 (dual effect), ABH1 (dual effect), Depolar (inhibits), ROS (activates)
   CaIM is activated by ROS or the absence of ERA1 or the absence of ABH1. Depolarization is a negative regulator and is dominant over all regulators [1].
- KOUT: level 1 if S_21 = 1 and S_17 = 1 or S_17 = 1 and not (S_15 = 1 and S_3 = 1); otherwise 0
   inputs: pH (activates), NO (activates), Depolar (activates), ROS (inhibits)
   KOUT has two activators: pH and depolarization. pH requires depolarization to activate KOUT. ROS and NO are inhibitors of KOUT but are overcome if both KOUT and pH are active [1].
- NO: level 1 if S_35 = 1 and S_28 = 1; otherwise 0
   inputs: NOS (activates), NIA12 (activates)
   NO and NIA are both required for activation of NO [1].
- PEPC: level 1 if not (S_29 = 1); otherwise 0
   inputs: ABA (inhibits)
   ABA inhibits PEPC [1].
- KEV: level 1 if S_14 = 1; otherwise 0
   inputs: Ca2_c (activates)
   Ca2+ activates KEV [1].
- SphK: level 1 if S_29 = 1; otherwise 0
   inputs: ABA (activates)
   ABA activates SphK [1,2].
- OST1: level 1 if S_29 = 1; otherwise 0
   inputs: ABA (activates)
   ABA activates OST1 [1].
- Actin: level 1 if S_14 = 1 or not (S_14 = 1 or S_27 = 1); otherwise 0
   inputs: Ca2_c (activates), RAC1 (inhibits)
   Ca2+c promotes actin reorganization, while RAC1 inhibits actin reorganization and is dominant over the activity of Ca2+c [1].
- HTPase: level 1 if not (S_15 = 1 or S_14 = 1 or S_21 = 1); otherwise 0
   inputs: pH (inhibits), Ca2_c (inhibits), ROS (inhibits)
   Ca2+, pH and ROS each inhibit HTPase [1].
- GPA1: level 1 if S_39 = 1 and not (S_40 = 1) or S_44 = 1 and S_39 = 1; otherwise 0
   inputs: GCR1 (inhibits), AGB1 (activates), S1P (activates)
   GPA1 can be activated by the presence of AGB1, or AGB1 and S1P in the presence of GCR1. GCR1 is a negative regulator of GPA1 and is dominant over AGB1 when it is the only positive regulator present [1].
- PLD: level 1 if S_10 = 1; otherwise 0
   inputs: GPA1 (activates)
   GPA1 activates PLD [1].
- InsP6: level 1 if S_19 = 1; otherwise 0
   inputs: InsPK (activates)
   InsPK activates InsP6 [1].
- AnionEM: level 1 if S_14 = 1 and (S_21 = 1 or not (S_16 = 1)) or S_21 = 1 and (S_14 = 1 or not (S_16 = 1)); otherwise 0
   inputs: ABI1 (inhibits), pH (activates), Ca2_c (activates)
   Ca2+c and pH activates anionEM, while ABI1 inhibits anionEM. If ABI1 is present, both positive regulators (cytosolic Ca2+ and cytosolic pH) are required to activate the anion efflux; if ABI1 is not present, only one positive regulator is required to activate the anion efflux [1].
- Ca2_c: level 1 if S_38 = 1 and not (S_18 = 1) or S_1 = 1 and not (S_18 = 1); otherwise 0
   inputs: CaIM (activates), Ca2_ATPase (inhibits), CIS (activates)
   CaIM and CIS activate Ca2+ influx from the cytosol, while Ca2+ ATPase inhibits Ca2+ influx and is dominant over both positive regulators [1].
- ROS: level 1 if S_42 = 1; otherwise 0
   inputs: Atrboh (activates)
   Atrboh activates ROS [1].
- ABI1: level 1 if S_21 = 1 and not (S_26 = 1 or S_15 = 1); otherwise 0
   inputs: pH (activates), PA (inhibits), ROS (inhibits)
   The activation of ABI1 requires an increase in cytosolic pH. PA and ROS are both negative regulators of ABI1 and are dominant over pH [1].
- Depolar: level 1 if S_14 = 1 or S_5 = 1 or S_9 = 1 and not (S_13 = 1) and not (S_5 = 1) and not (S_14 = 1) and not (S_2 = 1) or S_2 = 1 and not (S_13 = 1) and not (S_5 = 1) and not (S_14 = 1) and not (S_9 = 1) or S_13 = 1 or not (S_13 = 1 or S_5 = 1 or S_14 = 1 or S_2 = 1 or S_9 = 1); otherwise 0
   inputs: AnionEM (dual effect), KEV (dual effect), Ca2_c (dual effect), KOUT (dual effect), HTPase (dual effect)
   Here, K+ release from the vacuole to the cytosol and anion efflux and calcium influx across the plasma membrane are modeled as positive regulators of depolarization, and plasma membrane H+ ATPase and outwardly rectifying K+ efflux at the membrane as negative regulators of the depolarization process [1].
- Ca2_ATPase: level 1 if S_14 = 1; otherwise 0
   inputs: Ca2_c (activates)
   Ca2+ activates Ca2+ ATPase [1].
- InsPK: level 1 if S_29 = 1; otherwise 0
   inputs: ABA (activates)
   ABA activates InsPK [1].
- Closure: level 1 if S_37 = 1 and S_8 = 1 and S_13 = 1 and not (S_22 = 1) or S_2 = 1 and S_13 = 1 and S_8 = 1 and not (S_22 = 1); otherwise 0
   inputs: AnionEM (activates), KOUT (activates), KAP (activates), Actin (activates), Malate (inhibits)
   AnionEM and actin can activate stomatal closure in the presence of K+ flux in or out of the cell. Malate is a negative regulator of closure and is dominant over all activators [1].
- pH: level 1 if S_29 = 1; otherwise 0
   inputs: ABA (activates)
   ABA activates pH [1].
- Malate: level 1 if S_4 = 1 and not (S_13 = 1 or S_29 = 1); otherwise 0
   inputs: AnionEM (inhibits), ABA (inhibits), PEPC (activates)
   Malate is activated by PEPC and inhibited by ABA and AnionEM. Both inhibitors are dominant over PEPC [1].
- cGMP: level 1 if S_25 = 1; otherwise 0
   inputs: GC (activates)
   GC activates cGMP [1].
- InsP3: level 1 if S_43 = 1; otherwise 0
   inputs: PLC (activates)
   PLC activates InsP3 [1].
- GC: level 1 if S_3 = 1; otherwise 0
   inputs: NO (activates)
   NO activates GC [1].
- PA: level 1 if S_11 = 1; otherwise 0
   inputs: PLD (activates)
   Phospholipase D activtes phosphatidic acid (PA) [1].
- RAC1: level 1 if not (S_29 = 1 or S_16 = 1); otherwise 0
   inputs: ABI1 (inhibits), ABA (inhibits)
   ABA and ABI1 inhibit RAC1 [1].
- NIA12: level 1 if S_31 = 1; otherwise 0
   inputs: RCN1 (activates)
   NIA12 is activated by RCN1 [1].
- RCN1: level 1 if S_29 = 1; otherwise 0
   inputs: ABA (activates)
   RCN1 activates ABA [1].
- ADPRc: level 1 if S_3 = 1; otherwise 0
   inputs: NO (activates)
   NO activates of ADPRc [1].
- ROP10: level 1 if S_41 = 1; otherwise 0
   inputs: ERA1 (activates)
   ERA1 promotes ROP10 [1].
- cADPR: level 1 if S_32 = 1; otherwise 0
   inputs: ADPRc (activates)
   ADPRc activates cADPR [1].
- NOS: level 1 if S_14 = 1; otherwise 0
   inputs: Ca2_c (activates)
- ROP2: level 1 if S_26 = 1; otherwise 0
   inputs: PA (activates)
   PA promotes ROP2 [1].
- KAP: level 1 if S_17 = 1 and not (S_14 = 1 and S_21 = 1); otherwise 0
   inputs: pH (activates), Ca2_c (inhibits), Depolar (activates)
   KAP is activated by depolarization but inhibited by Ca2+ and pH [1].
- CIS: level 1 if S_24 = 1 and S_12 = 1 or S_23 = 1 and S_34 = 1; otherwise 0
   inputs: InsP3 (activates), cGMP (activates), cADPR (activates), InsP6 (activates)
   The presence of both cADPR and cGMP can activate CIS, or the presence of both InsP3 and InsP6 can activate CIS [1].
- AGB1: level 1 if S_10 = 1; otherwise 0
   inputs: GPA1 (activates)
   GPA1 activates AGB1 [1].
- Atrboh: level 1 if S_7 = 1 and S_21 = 1 and S_36 = 1 and not (S_16 = 1); otherwise 0
   inputs: ABI1 (inhibits), pH (activates), OST1 (activates), ROP2 (activates)
   OST1, pH, and ROP2 are all required to activate Atrboh. ABI1 inhibits atrboh and is dominant over all activators [1].
- PLC: level 1 if S_29 = 1 and S_14 = 1; otherwise 0
   inputs: Ca2_c (activates), ABA (activates)
   PLC activation requires both ABA and Ca2+ [1].
- S1P: level 1 if S_6 = 1; otherwise 0
   inputs: SphK (activates)
   SphK produces S1P [1].